MIBiG BGC0002071: virginiafactin A, virginiafactin B, virginiafactin C, virginiafactin D

Organism: Pseudomonas sp. QS1027 (NCBI taxon 2056244)
Biosynthetic class: NRPS, Type I (release by hydrolysis)
Locus: NZ_PHSU01000004.1, positions 289715-316980. Evidence linking the locus to the compound: Knock-out studies
Annotation: completeness complete, quality questionable.

Compounds
- virginiafactin A: C53H97N9O13, 1067.7206 Da; SMILES CCCCCCC[C@@H](O)CC(=O)N[C@@H](CC(C)C)C(=O)N[C@@H](CC(C)C)C(=O)N[C@H](CCC(N)=O)C(=O)N[C@@H](CC(C)C)C(=O)N[C@H](CO)C(=O)N[C@H](C(=O)N[C@H](CC(C)C)C(=O)N[C@@H](CC(C)C)C(=O)O)C(C)C; structure evidence: Total synthesis; database ids npatlas:NPA028626
- virginiafactin B: SMILES CCCCCCC[C@@H](O)CC(=O)N[C@@H](CC(C)C)C(=O)N[C@@H](CC(C)C)C(=O)N[C@H](CCC(N)=O)C(=O)N[C@@H](CC(C)C)C(=O)N[C@H](CO)C(=O)N[C@H](C(=O)N[C@H](CC(C)C)C(=O)N[C@@H](CC(C)C)C(=O)O)[C@@H](C)CC; database ids npatlas:NPA028627
- virginiafactin C: SMILES CCCCCCCCC[C@@H](O)CC(=O)N[C@@H](CC(C)C)C(=O)N[C@@H](CC(C)C)C(=O)N[C@H](CCC(N)=O)C(=O)N[C@@H](CC(C)C)C(=O)N[C@H](CO)C(=O)N[C@H](C(=O)N[C@H](CC(C)C)C(=O)N[C@@H](CC(C)C)C(=O)O)C(C)C; database ids npatlas:NPA028628
- virginiafactin D: SMILES CCCCCCCCC[C@@H](O)CC(=O)N[C@@H](CC(C)C)C(=O)N[C@@H](CC(C)C)C(=O)N[C@H](CCC(N)=O)C(=O)N[C@@H](CC(C)C)C(=O)N[C@H](CO)C(=O)N[C@H](C(=O)N[C@H](CC(C)C)C(=O)N[C@@H](CC(C)C)C(=O)O)[C@@H](C)CC; database ids npatlas:NPA028629

Assembly line
Module 1 on CWE01_RS05095 (NRPS type1): condensation (Starter) - adenylation selecting leucine [Structure-based inference [PMID 32953002]]
Module 2 on CWE01_RS05095 (NRPS type1): condensation (Dual) - adenylation selecting leucine [Structure-based inference [PMID 32953002]]
Module 3 on CWE01_RS05095 (NRPS type1): condensation (Dual) - adenylation selecting glutamine [Structure-based inference [PMID 32953002]]
Module 4 on CWE01_RS05100 (NRPS type1): condensation (Dual) - adenylation selecting leucine [Structure-based inference [PMID 32953002]] - epimerase
Module 5 on CWE01_RS05100 (NRPS type1): condensation (LCL) - adenylation selecting serine [Structure-based inference [PMID 32953002]]
Module 6 on CWE01_RS05100 (NRPS type1): condensation (Dual) - adenylation selecting isoleucine, valine [Structure-based inference [PMID 32953002]] - epimerase
Module 7 on CWE01_RS05100 (NRPS type1): condensation (LCL) - adenylation selecting leucine [Structure-based inference [PMID 32953002]]
Module 8 on CWE01_RS05100 (NRPS type1): condensation (Dual) - adenylation selecting leucine [Structure-based inference [PMID 32953002]] - epimerase

Genes, in cluster order
- CWE01_RS05095 (WP_100939442.1): non-ribosomal peptide synthetase. predicted role: biosynthetic; domain order Condensation_Starter - AMP-binding - PCP - Condensation_Dual - AMP-binding - PCP - Condensation_Dual - AMP-binding - PCP
- CWE01_RS05100 (WP_100939443.1): non-ribosomal peptide synthetase. predicted role: biosynthetic; domain order Condensation_Dual - AMP-binding - PCP - Condensation_LCL - AMP-binding - PCP - Condensation_Dual - AMP-binding - PCP - Condensation_LCL - AMP-binding - PCP - Condensation_Dual - AMP-binding - PCP - Thioesterase - Thioesterase

References: doi:10.1039/c9sc03633d, PMID 32953002